A KEGG ortholog group

Pathways
  Glutamatergic synapse (map04724)

Diseases
  Phelan-McDermid syndrome (H01238)
  Schizophrenia (H01649)
  Autism (H02111)

The ortholog described above: SH3 and multiple ankyrin repeat domains protein
KEGG ortholog K15009
Symbol: SHANK

Genes in model organisms
  Homo sapiens (human): SHANK2, SHANK1, SHANK3
  Mus musculus (house mouse): Shank2, Shank1, Shank3
  Drosophila melanogaster (fruit fly): Prosap
  Caenorhabditis elegans (nematode): shn-1
  Rattus norvegicus (rat): Shank2, Shank3, Shank1
  Danio rerio (zebrafish): shank3a, shank3b, shank2b, shank1, shank2a

Cross-references
  GO: 0035255

References
  Naisbitt S et al. Shank, a novel family of postsynaptic density proteins that binds to the NMDA receptor/PSD-95/GKAP complex and cortactin. Neuron 23:569-82 (1999) doi:10.1016/s0896-6273(00)80809-0
  Du Y et al. Identification of a novel cortactin SH3 domain-binding protein and its localization to growth cones of cultured neurons. Mol Cell Biol 18:5838-51 (1998) PMID:9742101
  Boeckers TM et al. ProSAP/Shank proteins - a family of higher order organizing molecules of the postsynaptic density with an emerging role in human neurological disease. J Neurochem 81:903-10 (2002) doi:10.1046/j.1471-4159.2002.00931.x
  Boeckers TM. The postsynaptic density. Cell Tissue Res 326:409-22 (2006) doi:10.1007/s00441-006-0274-5
